Category: Liver cancer
Organism: Homo sapiens
Source: UniProt tissue, tissue

Members (4):
- AGR3, MAGEC2, SEPTIN2, TPPP2